Relations of Homo sapiens ADAMDEC1 in Comparative Toxicogenomics Database, through Pathway Commons

ADAMDEC1 is affected by 2,3,7,8-tetrachlorodibenzodioxine [PMID 21570461, 22298810, 26377647]; 5-aza-2'-deoxycytidine [PMID 21856257]; Arsenic Trioxide [PMID 20458559]; all-trans-retinoic acid [PMID 33167477]; benzo[a]pyrene [PMID 20064835, 21964900, 27901495, 32417428]; beta-naphthoflavone [PMID 32858204]; bisphenol A [PMID 31601247]; formaldehyde [PMID 23649840]; valproic acid [PMID 29154799].